Subunit: CCT6A
Organism: Homo sapiens

Complexes listed under this subunit:
1. HT_SC_Cluster47: AKR1B10, AKR1A1, AKR1B1, AKR1C4, PDC, CCT6A, CCT4, AKR1D1, IGBP1, CCT2, PDCL, PDCL2, CCT6B, CCT7, PDCL3 [Compleat]